A KEGG ortholog group

Pathways
Biofilm formation - Escherichia coli (map02026)

Functional classification
KEGG Orthology (KO) > Brite Hierarchies > Protein families: genetic information processing > Transcription factors
Transcription factors > Prokaryotic type > Helix-turn-helix > LysR family

Name of this ortholog: LysR family transcriptional regulator, glycine cleavage system transcriptional activator
KEGG ortholog K03566
Symbol: gcvA

Genes in model organisms
Escherichia coli K-12 MG1655: perR, gcvA
Pseudomonas aeruginosa PAO1: PA0784, PA1184, PA2383, PA3845, PA4914, PA5293

Cross-references
COG: COG0583

References
Wilson RL and Stauffer GV. DNA sequence and characterization of GcvA, a LysR family regulatory protein for the Escherichia coli glycine cleavage enzyme system. J Bacteriol 176:2862-8 (1994) PMID:8188587
